MIR20A (Homo sapiens): relations recorded in Comparative Toxicogenomics Database
This database curates links between chemicals and genes. Its gene-to-gene pairs are inferred by rule, often only because both genes are linked to the same chemical, so the cited papers may not show a direct effect.

MIR20A controls expression of ABCA1 [PMID 32720422].
MIR20A is affected by (S)-colchicine [PMID 35134991]; 2,3,7,8-tetrachlorodibenzodioxine [PMID 30096437, 37318321]; N-acetylsphingosine [PMID 20145152]; arsenic trichloride [PMID 21750348]; arsenite(3-) [PMID 22728250]; bisphenol A [PMID 20417706]; cadmium dichloride [PMID 20145152, 27510461]; calcitriol [PMID 21592394]; dioxygen [PMID 32720422]; formaldehyde [PMID 21147603]; galaxolide [PMID 34687775]; hydrogen peroxide [PMID 26339600]; hydroquinone [PMID 28733890]; isoprene [PMID 31765140]; paclitaxel [PMID 35134991]; paraquat [PMID 28619522]; sodium arsenite [PMID 29207610, 34032870]; testosterone [PMID 21592394].